A human signalling or metabolic network element (an asterisk marks a variant)

Definition
ICP27 -| (STAT1+STAT2+IRF9)

Steps
Step 1: ICP27 (UL54) inhibits (STAT1+STAT2+IRF9).

Perturbants
K19443 (ICP27)  UL54; Simplexvirus mRNA export factor

Genes
STAT1; signal transducer and activator of transcription 1 (GeneID 6772)
STAT2; signal transducer and activator of transcription 2 (GeneID 6773)
IRF9; interferon regulatory factor 9 (GeneID 10379)

This network is HSV ICP27 to IFN signaling pathway.
KEGG network element N00575, Homo sapiens
Type: Pathogen

Network maps
TLR signaling (nt06517)
Herpes simplex virus 1 (HSV-1) (nt06168)

Pathways
Herpes simplex virus 1 infection (hsa05168)

Diseases
Herpes simplex virus infection (H00365)

References
Melchjorsen J et al. Activation and evasion of innate antiviral immunity by herpes simplex virus. Viruses 1:737-59 (2009) doi:10.3390/v1030737
Johnson KE et al. Role for herpes simplex virus 1 ICP27 in the inhibition of type I interferon signaling. Virology 374:487-94 (2008) doi:10.1016/j.virol.2008.01.001
Nan Y et al. Interplay between Janus Kinase/Signal Transducer and Activator of Transcription Signaling Activated by Type I Interferons and Viral Antagonism. Front Immunol 8:1758 (2017) doi:10.3389/fimmu.2017.01758
